Pathway: protein glycosylation
Organism: Aspergillus fumigatus (strain ATCC MYA-4609 / CBS 101355 / FGSC A1100 / Af293) (Neosartorya fumigata)

Class: Protein modification

Member: Dol-P-Glc:Glc(2)Man(9)GlcNAc(2)-PP-Dol alpha-1,2-glucosyltransferase, gene alg10, UniProt Q4X162, EC 2.4.1.256
  an alpha-D-Glc-(1->3)-alpha-D-Glc-(1->3)-alpha-D-Man-(1->2)-alpha-D-Man-(1->2)-alpha-D-Man-(1->3)-[alpha-D-Man-(1->2)-alpha-D-Man-(1->3)-[alpha-D-Man-(1->2)-alpha-D-Man-(1->6)]-alpha-D-Man-(1->6)]-beta-D-Man-(1->4)-beta-D-GlcNAc-(1->4)-alpha-D-GlcNAc-diphospho-di-trans,poly-cis-dolichol + a di-trans,poly-cis-dolichyl beta-D-glucosyl phosphate => a alpha-D-Glc-(1->2)-alpha-D-Glc-(1->3)-alpha-D-Glc-(1->3)-alpha-D-Man-(1->2)-alpha-D-Man-(1->2)-alpha-D-Man-(1->3)-[alpha-D-Man-(1->2)-alpha-D-Man-(1->3)-[alpha-D-Man-(1->2)-alpha-D-Man-(1->6)]-alpha-D-Man-(1->6)]-beta-D-Man-(1->4)-beta-D-GlcNAc-(1->4)-alpha-D-GlcNAc-diphospho-di-trans,poly-cis-dolichol + a di-trans,poly-cis-dolichyl phosphate + H(+) [RHEA:29543]
  Location: Endoplasmic reticulum membrane; Multi-pass membrane protein
  Function: Dol-P-Glc:Glc(2)Man(9)GlcNAc(2)-PP-Dol alpha-1,2-glucosyltransferase that operates in the biosynthetic pathway of dolichol-linked oligosaccharides, the glycan precursors employed in protein asparagine (N)-glycosylation. The assembly of dolichol-linked oligosaccharides begins on the cytosolic side of the endoplasmic reticulum membrane and finishes in its lumen. The sequential addition of sugars to dolichol pyrophosphate produces dolichol-linked oligosaccharides containing fourteen sugars, including two GlcNAcs, nine mannoses and three glucoses. Once assembled, the oligosaccharide is transferred from the lipid to nascent proteins by oligosaccharyltransferases. In the lumen of the endoplasmic reticulum, adds the third and last glucose residue from dolichyl phosphate glucose (Dol-P-Glc) onto the lipid-linked oligosaccharide intermediate Glc(2)Man(9)GlcNAc(2)-PP-Dol to produce Glc(3)Man(9)GlcNAc(2)-PP-Dol.
  Evidence for the pathway: by similarity
Member: Dol-P-Man:Man(5)GlcNAc(2)-PP-Dol alpha-1,3-mannosyltransferase, gene alg3, UniProt Q4WVG2, EC 2.4.1.258
  an alpha-D-Man-(1->2)-alpha-D-Man-(1->2)-alpha-D-Man-(1->3)-[alpha-D-Man-(1->6)]-beta-D-Man-(1->4)-beta-D-GlcNAc-(1->4)-alpha-D-GlcNAc-diphospho-di-trans,poly-cis-dolichol + a di-trans,poly-cis-dolichyl beta-D-mannosyl phosphate => an alpha-D-Man-(1->2)-alpha-D-Man-(1->2)-alpha-D-Man-(1->3)-[alpha-D-Man-(1->3)-alpha-D-Man-(1->6)]-beta-D-Man-(1->4)-beta-D-GlcNAc-(1->4)-alpha-D-GlcNAc-diphospho-di-trans,poly-cis-dolichol + a di-trans,poly-cis-dolichyl phosphate + H(+) [RHEA:29527]
  Location: Endoplasmic reticulum membrane; Multi-pass membrane protein
  Function: Dol-P-Man:Man(5)GlcNAc(2)-PP-Dol alpha-1,3-mannosyltransferase that operates in the biosynthetic pathway of dolichol-linked oligosaccharides, the glycan precursors employed in protein asparagine (N)-glycosylation. The assembly of dolichol-linked oligosaccharides begins on the cytosolic side of the endoplasmic reticulum membrane and finishes in its lumen. The sequential addition of sugars to dolichol pyrophosphate produces dolichol-linked oligosaccharides containing fourteen sugars, including two GlcNAcs, nine mannoses and three glucoses. Once assembled, the oligosaccharide is transferred from the lipid to nascent proteins by oligosaccharyltransferases. In the lumen of the endoplasmic reticulum, adds the first dolichyl beta-D-mannosyl phosphate derived mannose in an alpha-1,3 linkage to Man(5)GlcNAc(2)-PP-dolichol to produce Man(6)GlcNAc(2)-PP-dolichol.
  Evidence for the pathway: by similarity
Member: Probable guanosine-diphosphatase, gene gda1, UniProt Q8TGG8, EC 3.6.1.42
  GDP + H2O = GMP + phosphate + H(+) [RHEA:22156]
  Location: Golgi apparatus membrane; Single-pass type II membrane protein
Member: Probable mannosyl-oligosaccharide alpha-1,2-mannosidase 1B, gene mns1B, UniProt Q4WRZ5, EC 3.2.1.113
  N(4)-(alpha-D-Man-(1->2)-alpha-D-Man-(1->2)-alpha-D-Man-(1->3)-[alpha-D-Man-(1->2)-alpha-D-Man-(1->3)-[alpha-D-Man-(1->2)-alpha-D-Man-(1->6)]-alpha-D-Man-(1->6)]-beta-D-Man-(1->4)-beta-D-GlcNAc-(1->4)-beta-D-GlcNAc)-L-asparaginyl-[protein] (N-glucan mannose isomer 9A1,2,3B1,2,3) + 4 H2O = N(4)-(alpha-D-Man-(1->3)-[alpha-D-Man-(1->3)-[alpha-D-Man-(1->6)]-alpha-D-Man-(1->6)]-beta-D-Man-(1->4)-beta-D-GlcNAc-(1->4)-beta-D-GlcNAc)-L-asparaginyl-[protein] (N-glucan mannose isomer 5A1,2) + 4 beta-D-mannose [RHEA:56008]
  N(4)-(alpha-D-Man-(1->2)-alpha-D-Man-(1->2)-alpha-D-Man-(1->3)-[alpha-D-Man-(1->3)-[alpha-D-Man-(1->2)-alpha-D-Man-(1->6)]-alpha-D-Man-(1->6)]-beta-D-Man-(1->4)-beta-D-GlcNAc-(1->4)-beta-D-GlcNAc)-L-asparaginyl-[protein] (N-glucan mannose isomer 8A1,2,3B1,3) + 3 H2O = N(4)-(alpha-D-Man-(1->3)-[alpha-D-Man-(1->3)-[alpha-D-Man-(1->6)]-alpha-D-Man-(1->6)]-beta-D-Man-(1->4)-beta-D-GlcNAc-(1->4)-beta-D-GlcNAc)-L-asparaginyl-[protein] (N-glucan mannose isomer 5A1,2) + 3 beta-D-mannose [RHEA:56028]
  Cofactors: Ca(2+), Mg(2+)
  Location: Cytoplasmic vesicle lumen
  Evidence for the pathway: by similarity
Member: Dolichyl-phosphate-mannose--protein mannosyltransferase 4, gene pmt4, UniProt Q4WCG5, EC 2.4.1.109
  a di-trans,poly-cis-dolichyl beta-D-mannosyl phosphate + L-seryl-[protein] = 3-O-(alpha-D-mannosyl)-L-seryl-[protein] + a di-trans,poly-cis-dolichyl phosphate + H(+) [RHEA:17377] PMID:20398215
  a di-trans,poly-cis-dolichyl beta-D-mannosyl phosphate + L-threonyl-[protein] = 3-O-(alpha-D-mannosyl)-L-threonyl-[protein] + a di-trans,poly-cis-dolichyl phosphate + H(+) [RHEA:53396] PMID:20398215
  Location: Endoplasmic reticulum membrane; Multi-pass membrane protein
  Evidence for the pathway: experimental (PMID:20398215)
